Curated chemical-gene interactions, Comparative Toxicogenomics Database
Organism: Bos taurus

Effects on cell and tissue processes:
- the compound inhibits the reaction [Caffeine results in increased vasoconstriction], in Pulmonary Artery (PMID 8627549)
- the compound inhibits the reaction [Halothane results in increased vasoconstriction], in Pulmonary Artery (PMID 8627549)

Compound: Ryanodine (MeSH D012433)
